Reaction: L-threo-3-Phenylserine <-> Glycine + Benzaldehyde (SABIO-RK)
KEGG Reaction: R01766

Escherichia coli: glycine hydroxymethyltransferase (EC 2.1.2.1), glyA (P0A825). Source: The role of evolutionarily conserved hydrophobic contacts in the quaternary structure stability of Escherichia coli serine hydroxymethyltransferase (PMID 19019081).
  - L-threo-3-Phenylserine => Benzaldehyde + Glycine; cofactor Pyridoxal phosphate; rate law Michaelis-Menten; recombinant; pH 7.2, 20 °C; concentration(unknown compound) 3e-06 M, concentration(L-threo-3-Phenylserine) 0.004 to 0.2 M, kcat 3.368 ± 0.07 s^-1, Km(L-threo-3-Phenylserine) 0.0363 ± 0.0014 M
  - L-threo-3-Phenylserine => Benzaldehyde + Glycine; cofactor Pyridoxal phosphate; concentration(Enzyme) 3e-06 M, Km(L-threo-3-Phenylserine) 0.0374 ± 0.0029 M, concentration(L-threo-3-Phenylserine) 0.004 to 0.2 M, kcat 4.297 ± 0.2283 s^-1
  - L-threo-3-Phenylserine => Glycine + Benzaldehyde; cofactor Pyridoxal phosphate; Km(L-threo-3-Phenylserine) 0.0426 ± 0.0018 M, concentration(L-threo-3-Phenylserine) 0.004 to 0.2 M, concentration(Enzyme) 3e-06 M, kcat 2.205 ± 0.05333 s^-1
  - L-threo-3-Phenylserine => Benzaldehyde + Glycine; cofactor Pyridoxal phosphate; concentration(L-threo-3-Phenylserine) 0.004 to 0.2 M, Km(L-threo-3-Phenylserine) 0.0421 ± 0.0045 M, concentration(Enzyme) 3e-06 M, kcat 2.898 ± 0.1783 s^-1